An enzyme

## Reaction
* S-adenosyl-L-methionine + (S)-coclaurine = S-adenosyl-L-homocysteine + (S)-N-methylcoclaurine

## Reactions in KEGG
* S-Adenosyl-L-methionine + (S)-Coclaurine <=> S-Adenosyl-L-homocysteine + (S)-N-Methylcoclaurine + H+ (R04692)

## Substrates
* S-adenosyl-L-methionine; (S)-coclaurine

## Products
* S-adenosyl-L-homocysteine; (S)-N-methylcoclaurine

## Pathways
* Isoquinoline alkaloid biosynthesis (map00950)
* Metabolic pathways (map01100)
* Biosynthesis of secondary metabolites (map01110)

The enzyme described above: (S)-coclaurine-N-methyltransferase
EC 2.1.1.140
Class: Transferases > Transferring one-carbon groups > Methyltransferases
Systematic name: S-adenosyl-L-methionine:(S)-coclaurine-N-methyltransferase

## Comment
* The enzyme is specific for the (S)-isomer of coclaurine. Norcoclaurine can also act as an acceptor.

## Orthologs
* (RS)-1-benzyl-1,2,3,4-tetrahydroisoquinoline N-methyltransferase (CNMT, K13384)

## History
* EC 2.1.1.140 created 2001

## References
* Loeffler S et al. S-Adenosyl-L-methionine: (S)-coclaurine-N-methyltransferase from Tinospora cordifolia. Phytochemistry 38:1387-1395 (1995)
